EC 1.14.11.46: 2-aminoethylphosphonate dioxygenase (BRENDA)
Reaction: (2-aminoethyl)phosphonate + 2-oxoglutarate + O2 = (2-amino-1-hydroxyethyl)phosphonate + succinate + CO2
Class: Oxidoreductases > Acting on paired donors, with incorporation or reduction of molecular oxygen > With 2-oxoglutarate as one donor, and incorporation of one atom of oxygen into each donor
Synonyms: phnY
MetaCyc pathways: 2-aminoethylphosphonate degradation III

Protein in Escherichia coli: studied in [McSorley 2012]
Natural substrates and products in Escherichia coli: (2-aminoethyl)phosphonate + 2-oxoglutarate + O2 -> (2-amino-1-hydroxyethyl)phosphonate + succinate + CO2 [McSorley 2012]
Metals and ions in Escherichia coli: Fe2+ (required) [McSorley 2012]
Activators (+) in Escherichia coli: ascorbate (required) [McSorley 2012]
Cloning in Escherichia coli: expressed in Escherichia coli BL21(DE3) cells [McSorley 2012]
Purification in Escherichia coli: affinity column chromatography [McSorley 2012]
Names used in Escherichia coli: phnY [McSorley 2012]

References:
[McSorley 2012] McSorley, F.R.; Wyatt, P.B.; Martinez, A.; DeLong, E.F.; Hove-Jensen, B.; Zechel, D.L. PhnY and PhnZ comprise a new oxidative pathway for enzymatic cleavage of a carbon-phosphorus bond (2012), J. Am. Chem. Soc., 134, 8364-8367.